Globoside alpha-1,3-N-acetylgalactosaminyltransferase 1 (gene GBGT1, UniProt Q8N5D6, HMDBP00434, locus 9q34.13-q34.3); also called Forssman glycolipid synthase-like protein

Organism: Homo sapiens
EC: 2.4.1.-
Location: Golgi apparatus membrane; Single-pass type II membrane protein (Potential)
General function: Involved in transferase activity, transferring hexosyl groups
Specific function: Catalyzes the formation of some glycolipid via the addition of N-acetylgalactosamine (GalNAc) in alpha-1,3-linkage to some substrate. Glycolipids probably serve for adherence of some pathogens
Domains: Glyco_transf_6 (PF03414)

Associated metabolites
Manganese; Cer(d18:1/12:0); Cer(d18:1/18:1(9Z)); Cer(d18:1/16:0); Cer(d18:1/18:0); Cer(d18:1/20:0); Cer(d18:1/22:0); Cer(d18:1/24:1(15Z)); Cer(d18:1/26:0); Cer(d18:1/24:0); Cer(d18:1/25:0); Cer(t18:0/16:0); Cer(d18:1/23:0); Cer(d18:0/12:0); Cer(d18:0/14:0); Cer(d18:0/16:0); Cer(d18:0/18:0); Cer(d18:0/18:1(11Z)); Cer(d18:0/18:1(9Z)); Cer(d18:0/20:0); Cer(d18:0/22:0); Cer(d18:0/22:1(13Z)); Cer(d18:0/23:0); Cer(d18:0/24:0); Cer(d18:0/24:1(15Z)); Cer(d18:0/25:0); Cer(d18:0/26:0); Cer(d18:0/26:1(17Z)); Cer(d18:1/14:0); Cer(d18:1/18:1(11Z)); Cer(d18:1/22:1(13Z)); Sphingosine; Sphingosine 1-phosphate; Glucosylsphingosine; Galactosylsphingosine; Phytosphingosine; Phytosphingosine-1-P; Sphinganine; Sphinganine 1-phosphate; 3-Dehydrosphinganine; 3-O-Sulfogalactosylceramide (d18:1/24:0); Galabiosylceramide (d18:1/9Z-18:1); Galabiosylceramide (d18:1/16:0); Galabiosylceramide (d18:1/18:0); Galabiosylceramide (d18:1/20:0); Galabiosylceramide (d18:1/22:0); Galabiosylceramide (d18:1/24:1(15Z)); Galabiosylceramide (d18:1/26:1(17Z)); Galabiosylceramide (d18:1/26:0); Galabiosylceramide (d18:1/24:0); Galabiosylceramide (d18:1/25:0); LacCer(d18:1/12:0); LacCer(d18:1/24:1(15Z)); LacCer(d18:1/26:1(17Z)); LacCer(d18:1/26:0); LacCer(d18:1/25:0); Trihexosylceramide (d18:1/12:0); Trihexosylceramide (d18:1/9Z-18:1); Trihexosylceramide (d18:1/16:0); Trihexosylceramide (d18:1/18:0); Trihexosylceramide (d18:1/20:0); Trihexosylceramide (d18:1/22:0); Trihexosylceramide (d18:1/24:1(15Z)); Trihexosylceramide (d18:1/26:1(17Z)); Trihexosylceramide (d18:1/24:0); Trihexosylceramide (d18:1/25:0); Tetrahexosylceramide (d18:1/12:0); Tetrahexosylceramide (d18:1/9Z-18:1); Tetrahexosylceramide (d18:1/16:0); Tetrahexosylceramide (d18:1/18:0); Tetrahexosylceramide (d18:1/20:0); Tetrahexosylceramide (d18:1/22:0); Tetrahexosylceramide (d18:1/24:1(15Z)); Tetrahexosylceramide (d18:1/26:1(17Z)); Tetrahexosylceramide (d18:1/26:0); Tetrahexosylceramide (d18:1/24:0); Tetrahexosylceramide (d18:1/25:0); GlcCer(d18:1/12:0); GlcCer(d18:1/9Z-18:1); GlcCer(d18:1/16:0); GlcCer(d18:1/18:0); GlcCer(d18:1/20:0); GlcCer(d18:1/22:0); GlcCer(d18:1/24:1(15Z)); GlcCer(d18:1/26:1(17Z)); GlcCer(d18:1/26:0); GlcCer(d18:1/24:0); GlcCer(d18:1/25:0); LacCer(d18:1/16:0); Dihydroceramide; Galactosylceramide (d18:1/16:0); Galactosylceramide (d18:1/18:0); Galactosylceramide (d18:1/20:0); Galactosylceramide (d18:1/22:0); Galactosylceramide (d18:1/24:1(15Z)); Galactosylceramide (d18:1/26:1(17Z)); Galactosylceramide (d18:1/18:1(9Z)); LacCer(d18:1/18:0); Lactosyceramide (d18:1/18:1(9Z)); LacCer(d18:1/22:0); LacCer(d18:1/24:0); Inositol-P-ceramide; Mannosyl-diinositol-phosphorylceramide; Mannosyl-inositol-phosphorylceramide; 3-O-Sulfogalactosylceramide (d18:1/12:0); 3-O-Sulfogalactosylceramide (d18:1/14:0); 3-O-Sulfogalactosylceramide (d18:1/16:0); 3-O-Sulfogalactosylceramide (d18:1/18:0); 3-O-Sulfogalactosylceramide (d18:1/20:0); 3-O-Sulfogalactosylceramide (d18:1/22:0); 3-O-Sulfogalactosylceramide (d18:1/18:1(9Z)); 3-O-Sulfogalactosylceramide (d18:1/24:1(15Z)); 3-O-Sulfogalactosylceramide (d18:1/26:1(17Z)); Galactosylceramide (d18:1/12:0); Galactosylceramide (d18:1/14:0); SM(d18:1/18:0); SM(d18:0/16:0); SM(d18:1/16:0); SM(d16:1/24:1(15Z)); SM(d17:1/24:0); SM(d17:1/24:1(15Z)); SM(d18:1/24:0); SM(d18:1/26:0); SM(d19:1/24:1(15Z)); SM(d18:0/12:0); SM(d18:0/14:0); SM(d18:0/18:0); SM(d18:0/18:1(11Z)); SM(d18:0/18:1(9Z)); SM(d18:0/20:0); SM(d18:0/22:0); SM(d18:0/22:1(13Z)); SM(d18:0/23:0); SM(d18:0/24:0); SM(d18:0/24:1(15Z)); SM(d18:1/12:0); SM(d18:1/14:0); SM(d18:1/18:1(11Z)); SM(d18:1/18:1(9Z)); SM(d18:1/20:0); SM(d18:1/22:0); SM(d18:1/22:1(13Z)); SM(d18:1/23:0); SM(d18:1/24:1(15Z)); N-Glycoloylganglioside GM2; N-Glycoloylganglioside GM1; Ganglioside GM3 (d18:1/12:0); Ganglioside GM3 (d18:1/9Z-18:1); Ganglioside GM3 (d18:1/16:0); Ganglioside GM3 (d18:1/18:0); Ganglioside GM3 (d18:1/20:0); Ganglioside GM3 (d18:1/22:0); Ganglioside GM3 (d18:1/24:1(15Z)); Ganglioside GM3 (d18:1/26:1(17Z))); Ganglioside GM3 (d18:1/26:0); Ganglioside GM3 (d18:1/24:0); Ganglioside GM3 (d18:1/25:0); Ganglioside GM1 (18:1/12:0); Ganglioside GM1 (18:1/9Z-18:1); Ganglioside GM1 (18:1/16:0); Ganglioside GM1 (18:1/18:0); Ganglioside GM1 (18:1/20:0); Ganglioside GM1 (18:1/22:0); Ganglioside GM1 (d18:1/24:1(15Z)); Ganglioside GM1 (d18:1/26:1(17Z))); Ganglioside GM1 (d18:1/26:0); Ganglioside GM1 (d18:1/24:0); Ganglioside GM1 (d18:1/25:0); Ganglioside GM2 (d18:1/12:0); Ganglioside GM2 (d18:1/9Z-18:1); Ganglioside GM2 (d18:1/16:0); Ganglioside GM2 (d18:1/18:0); Ganglioside GM2 (d18:1/20:0); Ganglioside GM2 (d18:1/22:0); Ganglioside GM2 (d18:1/24:1(15Z)); Ganglioside GM2 (d18:1/26:1(17Z)); Ganglioside GM2 (d18:1/26:0); Ganglioside GM2 (d18:1/24:0); Ganglioside GM2 (d18:1/25:0); Ganglioside GM1 (d18:0/12:0); Ganglioside GM1 (d18:0/14:0); Ganglioside GM1 (d18:0/16:0); Ganglioside GM1 (d18:0/18:0); Ganglioside GM1 (d18:0/18:1(11Z)); Ganglioside GM1 (d18:0/18:1(9Z)); Ganglioside GM1 (d18:0/20:0); Ganglioside GM1 (d18:0/22:0); Ganglioside GM1 (d18:0/22:1(13Z)); Ganglioside GM1 (d18:0/23:0); Ganglioside GM1 (d18:0/24:0); Ganglioside GM1 (d18:0/24:1(15Z)); Ganglioside GM1 (d18:0/25:0); Ganglioside GM1 (d18:0/26:0); Ganglioside GM1 (d18:0/26:1(17Z)); Ganglioside GM1 (d18:1/14:0); Ganglioside GM1 (d18:1/18:1(11Z)); Ganglioside GM1 (d18:1/22:1(13Z)); Ganglioside GM1 (d18:1/23:0); Ganglioside GM2 (d18:0/12:0); Ganglioside GM2 (d18:0/14:0); Ganglioside GM2 (d18:0/16:0); Ganglioside GM2 (d18:0/18:0); Ganglioside GM2 (d18:0/18:1(11Z)); Ganglioside GM2 (d18:0/18:1(9Z)); Ganglioside GM2 (d18:0/20:0); Ganglioside GM2 (d18:0/22:0); Ganglioside GM2 (d18:0/22:1(13Z)); Ganglioside GM2 (d18:0/23:0); Ganglioside GM2 (d18:0/24:0); Ganglioside GM2 (d18:0/24:1(15Z)); Ganglioside GM2 (d18:0/25:0); Ganglioside GM2 (d18:0/26:0); Ganglioside GM2 (d18:0/26:1(17Z)); Ganglioside GM2 (d18:1/14:0); Ganglioside GM2 (d18:1/18:1(11Z)); Ganglioside GM2 (d18:1/22:1(13Z)); Ganglioside GM2 (d18:1/23:0); Ganglioside GM3 (d18:0/12:0); Ganglioside GM3 (d18:0/14:0); Ganglioside GM3 (d18:0/16:0); Ganglioside GM3 (d18:0/18:0); Ganglioside GM3 (d18:0/18:1(11Z)); Ganglioside GM3 (d18:0/18:1(9Z)); Ganglioside GM3 (d18:0/20:0); Ganglioside GM3 (d18:0/22:0); Ganglioside GM3 (d18:0/22:1(13Z)); Ganglioside GM3 (d18:0/23:0); Ganglioside GM3 (d18:0/24:0); Ganglioside GM3 (d18:0/24:1(15Z)); Ganglioside GM3 (d18:0/25:0); Ganglioside GM3 (d18:0/26:0); Ganglioside GM3 (d18:0/26:1(17Z)); Ganglioside GM3 (d18:1/14:0); Ganglioside GM3 (d18:1/18:1(11Z)); Ganglioside GM3 (d18:1/22:1(13Z)); Ganglioside GM3 (d18:1/23:0); Ganglioside GT1b (d18:0/12:0); Ganglioside GT1b (d18:0/14:0); Ganglioside GT1b (d18:0/16:0); Ganglioside GT1b (d18:0/18:0); Ganglioside GT1b (d18:0/18:1(11Z)); Ganglioside GT1b (d18:0/18:1(9Z)); Ganglioside GT1b (d18:0/20:0); Ganglioside GT1b (d18:0/22:0); Ganglioside GT1b (d18:0/22:1(13Z)); Ganglioside GT1b (d18:0/23:0); Ganglioside GT1b (d18:0/24:0); Ganglioside GT1b (d18:0/24:1(15Z)); Ganglioside GT1b (d18:0/25:0); Ganglioside GT1b (d18:0/26:0); Ganglioside GT1b (d18:0/26:1(17Z)); Ganglioside GT1b (d18:1/12:0); Ganglioside GT1b (d18:1/14:0); Ganglioside GT1b (d18:1/16:0); Ganglioside GT1b (d18:1/18:0); Ganglioside GT1b (d18:1/18:1(11Z)); Ganglioside GT1b (d18:1/18:1(9Z)); Ganglioside GT1b (d18:1/20:0); Ganglioside GT1b (d18:1/22:0); Ganglioside GT1b (d18:1/22:1(13Z)); Ganglioside GT1b (d18:1/23:0); Ganglioside GT1b (d18:1/24:0); Ganglioside GT1b (d18:1/24:1(15Z)); Ganglioside GT1b (d18:1/25:0); Ganglioside GT1b (d18:1/26:0); Ganglioside GT1b (d18:1/26:1(17Z)); Ganglioside GT1c (d18:0/12:0); Ganglioside GT1c (d18:0/14:0); Ganglioside GT1c (d18:0/16:0); Ganglioside GT1c (d18:0/18:0); Ganglioside GT1c (d18:0/18:1(11Z)); Ganglioside GT1c (d18:0/18:1(9Z)); Ganglioside GT1c (d18:0/20:0); Ganglioside GT1c (d18:0/22:0); Ganglioside GT1c (d18:0/22:1(13Z)); Ganglioside GT1c (d18:0/23:0); Ganglioside GT1c (d18:0/24:0); Ganglioside GT1c (d18:0/24:1(15Z)); Ganglioside GT1c (d18:0/25:0); Ganglioside GT1c (d18:0/26:0); Ganglioside GT1c (d18:0/26:1(17Z)); Ganglioside GT1c (d18:1/12:0); Ganglioside GT1c (d18:1/14:0); Ganglioside GT1c (d18:1/16:0); Ganglioside GT1c (d18:1/18:0); Ganglioside GT1c (d18:1/18:1(11Z)); Ganglioside GT1c (d18:1/18:1(9Z)); Ganglioside GT1c (d18:1/20:0); Ganglioside GT1c (d18:1/22:0); Ganglioside GT1c (d18:1/22:1(13Z)); Ganglioside GT1c (d18:1/23:0); Ganglioside GT1c (d18:1/24:0); Ganglioside GT1c (d18:1/24:1(15Z)); Ganglioside GT1c (d18:1/25:0); Ganglioside GT1c (d18:1/26:0); Ganglioside GT1c (d18:1/26:1(17Z)); Ganglioside GT2 (d18:0/12:0); Ganglioside GT2 (d18:0/14:0); Ganglioside GT2 (d18:0/16:0); Ganglioside GT2 (d18:0/18:0); Ganglioside GT2 (d18:0/18:1(11Z)); Ganglioside GT2 (d18:0/18:1(9Z)); Ganglioside GT2 (d18:0/20:0); Ganglioside GT2 (d18:0/22:0); Ganglioside GT2 (d18:0/22:1(13Z)); Ganglioside GT2 (d18:0/23:0); Ganglioside GT2 (d18:0/24:0); Ganglioside GT2 (d18:0/24:1(15Z)); Ganglioside GT2 (d18:0/25:0); Ganglioside GT2 (d18:0/26:0); Ganglioside GT2 (d18:0/26:1(17Z)); Ganglioside GT2 (d18:1/12:0); Ganglioside GT2 (d18:1/14:0); Ganglioside GT2 (d18:1/16:0); Ganglioside GT2 (d18:1/18:0); Ganglioside GT2 (d18:1/18:1(11Z)); Ganglioside GT2 (d18:1/18:1(9Z)); Ganglioside GT2 (d18:1/20:0); Ganglioside GT2 (d18:1/22:0); Ganglioside GT2 (d18:1/22:1(13Z)); Ganglioside GT2 (d18:1/23:0); Ganglioside GT2 (d18:1/24:0); Ganglioside GT2 (d18:1/24:1(15Z)); Ganglioside GT2 (d18:1/25:0); Ganglioside GT2 (d18:1/26:0); Ganglioside GT2 (d18:1/26:1(17Z)); Ganglioside GT3 (d18:0/12:0); Ganglioside GT3 (d18:0/14:0); Ganglioside GT3 (d18:0/16:0); Ganglioside GT3 (d18:0/18:0); Ganglioside GT3 (d18:0/18:1(11Z)); Ganglioside GT3 (d18:0/18:1(9Z)); Ganglioside GT3 (d18:0/20:0); Ganglioside GT3 (d18:0/22:0); Ganglioside GT3 (d18:0/22:1(13Z)); Ganglioside GT3 (d18:0/23:0); Ganglioside GT3 (d18:0/24:0); Ganglioside GT3 (d18:0/24:1(15Z)); Ganglioside GT3 (d18:0/25:0); Ganglioside GT3 (d18:0/26:0); Ganglioside GT3 (d18:0/26:1(17Z)); Ganglioside GT3 (d18:1/12:0); Ganglioside GT3 (d18:1/14:0); Ganglioside GT3 (d18:1/16:0); Ganglioside GT3 (d18:1/18:0); Ganglioside GT3 (d18:1/18:1(11Z)); Ganglioside GT3 (d18:1/18:1(9Z)); Ganglioside GT3 (d18:1/20:0); Ganglioside GT3 (d18:1/22:0); Ganglioside GT3 (d18:1/22:1(13Z)); Ganglioside GT3 (d18:1/23:0); Ganglioside GT3 (d18:1/24:0); Ganglioside GT3 (d18:1/24:1(15Z)); Ganglioside GT3 (d18:1/25:0); Ganglioside GT3 (d18:1/26:0); Ganglioside GT3 (d18:1/26:1(17Z)); Ganglioside GD3 (d18:1/12:0); Ganglioside GD3 (d18:1/9Z-18:1); Ganglioside GD3 (d18:1/16:0); Ganglioside GD3 (d18:1/18:0); Ganglioside GD3 (d18:1/20:0); Ganglioside GD3 (d18:1/22:0); Ganglioside GD3 (d18:1/24:1(15Z)); Ganglioside GD3 (d18:1/26:1(17Z)); Ganglioside GD3 (d18:1/26:0); Ganglioside GD3 (d18:1/24:0); Ganglioside GD3 (d18:1/25:0); Ganglioside GD2 (d18:1/12:0); Ganglioside GD2 (d18:1/9Z-18:1); Ganglioside GD2 (d18:1/16:0); Ganglioside GD2 (d18:1/18:0); Ganglioside GD2 (d18:1/20:0); Ganglioside GD2 (d18:1/22:0); Ganglioside GD2 (d18:1/24:1(15Z)); Ganglioside GD2 (d18:1/26:1(15Z)); Ganglioside GD2 (d18:1/26:0); Ganglioside GD2 (d18:1/24:0); Ganglioside GD2 (d18:1/25:0); Ganglioside GD1a (d18:0/12:0); Ganglioside GD1a (d18:0/14:0); Ganglioside GD1a (d18:0/16:0); Ganglioside GD1a (d18:0/18:0); Ganglioside GD1a (d18:0/18:1(11Z)); Ganglioside GD1a (d18:0/18:1(9Z)); Ganglioside GD1a (d18:0/20:0); Ganglioside GD1a (d18:0/22:0); Ganglioside GD1a (d18:0/22:1(13Z)); Ganglioside GD1a (d18:0/23:0); Ganglioside GD1a (d18:0/24:0); Ganglioside GD1a (d18:0/24:1(15Z)); Ganglioside GD1a (d18:0/25:0); Ganglioside GD1a (d18:0/26:0); Ganglioside GD1a (d18:0/26:1(17Z)); Ganglioside GD1a (d18:1/12:0); Ganglioside GD1a (d18:1/14:0); Ganglioside GD1a (d18:1/16:0); Ganglioside GD1a (d18:1/18:0); Ganglioside GD1a (d18:1/18:1(11Z)); Ganglioside GD1a (d18:1/18:1(9Z)); Ganglioside GD1a (d18:1/20:0); Ganglioside GD1a (d18:1/22:0); Ganglioside GD1a (d18:1/22:1(13Z)); Ganglioside GD1a (d18:1/23:0); Ganglioside GD1a (d18:1/24:0); Ganglioside GD1a (d18:1/24:1(15Z)); Ganglioside GD1a (d18:1/25:0); Ganglioside GD1a (d18:1/26:0); Ganglioside GD1a (d18:1/26:1(17Z)); Ganglioside GD1b (d18:0/12:0); Ganglioside GD1b (d18:0/14:0); Ganglioside GD1b (d18:0/16:0); Ganglioside GD1b (d18:0/18:0); Ganglioside GD1b (d18:0/18:1(11Z)); Ganglioside GD1b (d18:0/18:1(9Z)); Ganglioside GD1b (d18:0/20:0); Ganglioside GD1b (d18:0/22:0); Ganglioside GD1b (d18:0/22:1(13Z)); Ganglioside GD1b (d18:0/23:0); Ganglioside GD1b (d18:0/24:0); Ganglioside GD1b (d18:0/24:1(15Z)); Ganglioside GD1b (d18:0/25:0); Ganglioside GD1b (d18:0/26:0); Ganglioside GD1b (d18:0/26:1(17Z)); Ganglioside GD1b (d18:1/12:0); Ganglioside GD1b (d18:1/14:0); Ganglioside GD1b (d18:1/16:0); Ganglioside GD1b (d18:1/18:0); Ganglioside GD1b (d18:1/18:1(11Z)); Ganglioside GD1b (d18:1/18:1(9Z)); Ganglioside GD1b (d18:1/20:0); Ganglioside GD1b (d18:1/22:0); Ganglioside GD1b (d18:1/22:1(13Z)); Ganglioside GD1b (d18:1/23:0); Ganglioside GD1b (d18:1/24:0); Ganglioside GD1b (d18:1/24:1(15Z)); Ganglioside GD1b (d18:1/25:0); Ganglioside GD1b (d18:1/26:0); Ganglioside GD1b (d18:1/26:1(17Z)); Ganglioside GD2 (d18:0/12:0); Ganglioside GD2 (d18:0/14:0); Ganglioside GD2 (d18:0/16:0); Ganglioside GD2 (d18:0/18:0); Ganglioside GD2 (d18:0/18:1(11Z)); Ganglioside GD2 (d18:0/18:1(9Z)); Ganglioside GD2 (d18:0/20:0); Ganglioside GD2 (d18:0/22:0); Ganglioside GD2 (d18:0/22:1(13Z)); Ganglioside GD2 (d18:0/23:0); Ganglioside GD2 (d18:0/24:0); Ganglioside GD2 (d18:0/24:1(15Z)); Ganglioside GD2 (d18:0/25:0); Ganglioside GD2 (d18:0/26:0); Ganglioside GD2 (d18:0/26:1(17Z)); Ganglioside GD2 (d18:1/14:0); Ganglioside GD2 (d18:1/18:1(11Z)); Ganglioside GD2 (d18:1/22:1(13Z)); Ganglioside GD2 (d18:1/23:0); Ganglioside GD3 (d18:0/12:0); Ganglioside GD3 (d18:0/14:0); Ganglioside GD3 (d18:0/16:0); Ganglioside GD3 (d18:0/18:0); Ganglioside GD3 (d18:0/18:1(11Z)); Ganglioside GD3 (d18:0/18:1(9Z)); Ganglioside GD3 (d18:0/20:0); Ganglioside GD3 (d18:0/22:0); Ganglioside GD3 (d18:0/22:1(13Z)); Ganglioside GD3 (d18:0/23:0); Ganglioside GD3 (d18:0/24:0); Ganglioside GD3 (d18:0/24:1(15Z)); Ganglioside GD3 (d18:0/25:0); Ganglioside GD3 (d18:0/26:0); Ganglioside GD3 (d18:0/26:1(17Z)); Ganglioside GD3 (d18:1/14:0); Ganglioside GD3 (d18:1/18:1(11Z)); Ganglioside GD3 (d18:1/22:1(13Z)); Ganglioside GD3 (d18:1/23:0); Ganglioside GQ1c (d18:0/12:0); Ganglioside GQ1c (d18:0/14:0); Ganglioside GQ1c (d18:0/16:0); Ganglioside GQ1c (d18:0/18:0); Ganglioside GQ1c (d18:0/18:1(11Z)); Ganglioside GQ1c (d18:0/18:1(9Z)); Ganglioside GQ1c (d18:0/20:0); Ganglioside GQ1c (d18:0/22:0); Ganglioside GQ1c (d18:0/22:1(13Z)); Ganglioside GQ1c (d18:0/23:0); Ganglioside GQ1c (d18:0/24:0); Ganglioside GQ1c (d18:0/24:1(15Z)); Ganglioside GQ1c (d18:0/25:0); Ganglioside GQ1c (d18:0/26:0); Ganglioside GQ1c (d18:0/26:1(17Z)); Ganglioside GQ1c (d18:1/12:0); Ganglioside GQ1c (d18:1/14:0); Ganglioside GQ1c (d18:1/16:0); Ganglioside GQ1c (d18:1/18:0); Ganglioside GQ1c (d18:1/18:1(11Z)); Ganglioside GQ1c (d18:1/18:1(9Z)); Ganglioside GQ1c (d18:1/20:0); Ganglioside GQ1c (d18:1/22:0); Ganglioside GQ1c (d18:1/22:1(13Z)); Ganglioside GQ1c (d18:1/23:0); Ganglioside GQ1c (d18:1/24:0); Ganglioside GQ1c (d18:1/24:1(15Z)); Ganglioside GQ1c (d18:1/25:0); Ganglioside GQ1c (d18:1/26:0); Ganglioside GQ1c (d18:1/26:1(17Z)); SM(d18:1/26:1(17Z)); SM(d18:0/14:1(9Z)(OH)); SM(d18:0/16:1(9Z)(OH)); SM(d18:0/16:1(9Z)); SM(d18:0/20:2(11Z,14Z)); SM(d18:0/22:1(13Z)(OH)); SM(d18:0/22:2(13Z,16Z)(OH)); SM(d18:0/22:3(10Z,13Z,16Z)); SM(d18:0/24:1(15Z)(OH)); Forssman glycolipid

Gene Ontology
Component: cell part; membrane
Function: transferase activity, transferring hexosyl groups; transferase activity, transferring glycosyl groups; transferase activity; catalytic activity
Process: carbohydrate metabolic process; primary metabolic process; metabolic process

References
PMID 14702039, PMID 15489334, PMID 17924679, PMID 15164053, PMID 12975309, PMID 10506200